Compound: CDP-2,3-bis-(O-phytanyl)-sn-glycerol
KEGG compound C20627

Properties
* Formula: C52H101N3O13P2
* Exact mass: 1037.6810
* Mol weight: 1038.32

Reactions
* CDP-2,3-bis-(O-phytanyl)-sn-glycerol + L-Serine <=> CMP + 2,3-Bis-(O-phytanyl)-sn-glycero-1-phospho-L-serine (R10441, EC 2.7.8.38)
* CDP-2,3-bis-(O-phytanyl)-sn-glycerol + 1D-myo-Inositol 3-phosphate <=> CMP + 1-Archaetidyl-1D-myo-inositol 3-phosphate (R10464, EC 2.7.8.39)

Cross-references
* PubChem: 172232351
